Apelin-13
KEGG compound C15855

[Properties]
  Sequence: Gln Arg Pro Arg Leu Ser His Lys Gly Pro Met Pro Phe
  Type: Peptide
  Organism: Homo sapiens

[Classification]
  Bioactive peptides > Non-endocrine glands secretion peptides > Gut peptide

[Cross-references]
  PubChem: 47205175
  ChEBI: 80131
  NIKKAJI: J1.946.845C
